Caption: (A) MAPK signaling pathway: plant pathway. (B) Plant–pathogen interaction pathway.
Paper: Analysis of the response mechanisms of Pinellia ternata to terahertz wave stresses using transcriptome and metabolic data. Dongdong Wang, et al. Front Plant Sci. 2023;14:1227507. PMC10522861, F8
Pathway figure: Analysis of the response mechanisms of Pinellia ternata to terahertz wave stresses using transcriptome and metabolic data
